PDXP (Homo sapiens): relations recorded in HumanCyc
Pathway Commons derived these pairs by rule from the database's reactions. Any PMIDs belong to those reactions, and may not test the pair.

PDXP catalyses a step that follows the step catalysed by PNPO [PMID 6380540, 8132548, 12824491, 14522954, 15182361].
PDXP controls consumption of pyridoxal 5'-phosphate(2-) [PMID 6380540, 8132548, 14522954]; pyridoxamine 5'-phosphate(1-) [PMID 6380540, 14522954].
PDXP controls production of pyridoxal [PMID 6380540, 8132548, 14522954]; pyridoxaminium(1+) [PMID 6380540, 14522954].